Immune mediated hepatitis
Key event 1820, AOP-Wiki

Level of organisation: Organ
Upstream events: Increase in inflammation

Part of:
- Immune mediated hepatitis (AOP 362, as adverse outcome)